A drug

Properties:
- Formula: C20H23FN4O2
- Exact mass: 370.1805
- Mol weight: 370.42

Efficacy:
- Antineoplastic, Autoimmune disease treatment, Bruton's tyrosine kinase inhibitor

Targets:
- BTK

Pathways of the targets:
- NF-kappa B signaling pathway (hsa04064)
- Platelet activation (hsa04611)
- B cell receptor signaling pathway (hsa04662)

Class:
- Antineoplastic
- DG01918  Tyrosine kinase inhibitor
- DG02022  BTK inhibitor

Name of this drug: Branebrutinib (USAN)
KEGG drug D11478

Classification:
- Drug groups > Antineoplastic > DG01918  Tyrosine kinase inhibitor > DG02022  BTK inhibitor
- Target-based classification of drugs > Protein kinases > Non-receptor tyrosine kinases > TEC family > BTK

Comment:
- Treatment of autoimmune diseases and hematologic malignancies

Cross-references:
- CAS: 1912445-55-6
- PubChem: 384585454
